Pyroptosis: A Newly Discovered Therapeutic Target for Ischemia-Reperfusion Injury
Pyroptosis: A Newly Discovered Therapeutic Target for Ischemia-Reperfusion Injury. Yu Zheng, et al. Biomolecules. 2022 Nov;12(11):1625. PMC9687982, F1

An overview of the mechanisms of pyroptosis. In the canonical pathway, PAMPs and DAMPs receive signaling molecule stimulation and assemble with pro-caspase-1 and ASC to form inflammasomes and active caspase-1. Activated caspase-1 cleaves GSDMD into GSDMD-N and GDSMD-C and lyses the precursors of IL-1β and IL-18 (pro-ILβ and pro-IL-18, respectively). GSDMD-N perforates the cell membrane by forming non-selective pores, further causing water influx and cell swelling and bursting. In addition, IL-1β and IL-18 are secreted from the pores formed by GSDMD-N. In the noncanonical pathway, LPS activates caspase-4/5 and caspase-11, triggering pyroptosis by cleaving GSDMD. In addition, the cleavage of GSDMD results in efflux of K+, ultimately giving rise to the assembly of an NLRP3 inflammasome. In the caspase-3-mediated pathway, active caspase-3 cleaves GSDME to form GSDME-N, inducing cell pyroptosis. In the caspase-8-mediated pathway, inhibiting TAK1 induces the activation of caspase-8, which cleaves GSDMD or GSDME and results in pyroptosis.

Candidate Homo sapiens genes, from OCR of the figure and alias matching: NLRP1, AIM2, NLRC4
